Paramecium bursaria Chlorella virus chitin synthase
KEGG ortholog K27427

## Functional classification
* KEGG Orthology (KO) > Not Included in Pathway or Brite > Unclassified: genetic information processing > Viral proteins
